Pathway figure: CDP-DAG and Kennedy pathways
Paper: Phospholipid subcellular localization and dynamics. Yanbo Yang, et al. J Biol Chem. 2018 Apr 27;293(17):6230-6240. PMC5925819, Figure 2
Possible Homo sapiens genes, matched automatically to the figure's text: CDS2, CDS1, ECT, PSS, PSD

Caption: CDP-DAG and Kennedy pathways. The CDP-DAG pathway begins with the consumption of phosphatidate (PA) on the cytosolic leaflet of the endoplasmic reticulum (ER) by either CDP-DAG synthase (CDS) 1 or 2 to produce cytidine diphosphate diacylglycerol (CDP-DAG). The CDP-DAG is then used as a substrate by the phosphatidylinositol synthase enzyme (PIS) to catalyze the production of phosphatidylinositol (PtdIns) from CDP-DAG. CDP-DAG is also used in the mitochondria by the phosphatidylglycerophosphate synthase (PGPS) to produce phosphatidylglycerol (PtdGly)-phosphate, which is, in turn, dephosphorylated to produce PtdGly. Phosphatidylserine (PtdSer) synthesis is catalyzed by PtdSer synthase 1 (PSS1). A significant fraction of the newly synthesized PtdSer is transported from the ER to the mitochondria. There it serves as a substrate for the enzyme PtdSer decarboxylase (PSD) to produce a mitochondrial pool of phosphatidylethanolamine (PtdEtn). In the Kennedy pathway, choline (Cho) and ethanolamine (Etn) are first activated for phosphorylation by choline kinase (CK) and ethanolamine kinase (ETNK), respectively. Next, the phosphobase serves as substrates for the rate-limiting step of the pathway catalyzed by CTP:phosphocholine cytidyltransferase (CCT) and CTP:phosphoethanolamine cytidyltransferase (ECT), respectively, yielding CDP-Cho and CDP-Etn. The final step of the pathway is catalyzed by two homologous proteins, the phosphatidylcholine (PtdCho)-specific CPT and the PtdCho/PtdEtn producing CEPT. Finally, PtdEtn can be converted to PtdCho by three successive methylation reactions catalyzed by PtdEtn methyltransferases, PEMT1 and -2, in the liver of mammals. PAP, phosphatidate phosphatase.
